mTOR signalling pathway identified by KEGG analysis of the target genes of the DElncRNA
Long non-coding RNA profiling in LPS-induced intestinal inflammation model: New insight into pathogenesis. Ling Guo, et al. Innate Immun. 2019 Nov;25(8):491-502. PMC6900666, F7

mTOR signalling pathway identified by KEGG analysis of the target genes of the DElncRNA. TBC1D7, v-ATPase and Frizzled were up-regulated and participated in the mTOR signalling pathway.

Possible Homo sapiens genes, matched automatically to the figure's text: MTOR, SESN2, RNF152, FLCN, DEPTOR, RHEB, TTI1, EBP, EIF4E, EIF4B, RHO, PTEN, GAB2, RICTOR
